Mir138-1 (MGI:MGI:2676823)
Organism: Mus musculus
Type: Gene Ontology causal activity model

Annotated activities:
- Mir138-1 acts causally upstream of or within long-term synaptic potentiation [expression pattern: PMID 25858512]
- Mir138-1 acts causally upstream of or within female sex differentiation [expression pattern: PMID 23946534]
- Mir138-1 acts causally upstream of or within myelination [direct assay: PMID 20805985]
- Mir138-1 acts causally upstream of or within cellular response to growth factor stimulus [direct assay: PMID 20223197]